Research progress on the role of the Wnt signaling pathway in pituitary adenoma
Research progress on the role of the Wnt signaling pathway in pituitary adenoma. Wencai Wang, et al. Front Endocrinol (Lausanne). 2023;14:1216817. PMC10538627, F2

Drugs targeting wnt signaling pathway.

Candidate Homo sapiens genes, from OCR of the figure and alias matching: WIF1, CTNNB1, LRP5, LRP6, WNT4, AXIN1, GSK3B, AXIN2, APC
